MNXR165277: reaction in the MetaNetX namespace

Reaction: H(+) (MNXM1) + tomatine (MNXM740953) + H2O (WATER) = lycotetraose (MNXM530983) + tomatidine (MNXM727963)
Mass and charge balanced.
Compounds:
- H(+) (MNXM1; mnx:PROTON), H, charge 1, SMILES [H+]
- tomatine (MNXM740953; chebi:9630), C50H83NO21, charge 0, SMILES C[C@H]1CC[C@]2(NC1)O[C@H]1C[C@H]3[C@@H]4CC[C@H]5C[C@@H](O[C@@H]6O[C@H](CO)[C@H](O[C@@H]7O[C@H](CO)[C@@H](O)[C@H](O[C@@H]8OC[C@@H](O)[C@H](O)[C@H]8O)[C@H]7O[C@@H]7O[C@H](CO)[C@@H](O)[C@H](O)[C@H]7O)[C@H](O)[C@H]6O)CC[C@]5(C)[C@H]4CC[C@]3(C)[C@H]1[C@@H]2C
- H2O (WATER; mnx:WATER), H2O, charge 0, SMILES [H]O[H]
- lycotetraose (MNXM530983; metacycM:CPD-18735), C23H40O20, charge 0, SMILES OC[C@H]1O[C@@H](O[C@H]2[C@H](O[C@@H]3[C@H](O)[C@@H](O)[C@H](O)O[C@@H]3CO)O[C@H](CO)[C@@H](O)[C@@H]2O[C@@H]2OC[C@@H](O)[C@H](O)[C@H]2O)[C@H](O)[C@@H](O)[C@@H]1O
- tomatidine (MNXM727963; chebi:166999), C27H46NO2, charge 1, SMILES C[C@H]1CC[C@]2([NH2+]C1)O[C@H]1C[C@H]3[C@@H]4CC[C@H]5C[C@@H](O)CC[C@]5(C)[C@H]4CC[C@]3(C)[C@H]1[C@@H]2C
EC numbers: 3.2.1

The same reaction in each source database:
- MetaCyc RXN18C3-15: alpha-tomatine + H2O => tomatidine + lycotetraose
